Defective ALG1 causes CDG-1k

Organism: Homo sapiens
Source: Reactome R-HSA-4549380

Chitobiosyldiphosphodolichol beta-mannosyltransferase (ALG1) normally tranfers a mannose moiety to the lipid-linked oligosaccharide (LLO aka N-glycan precursor) which is required for subsequent N-glycosylation of proteins. Defects in ALG1 can cause congenital disorder of glycosylation 1k (ALG1-CDG, previously known as CDG1k; MIM:608540), a multisystem disorder characterised by under-glycosylated serum glycoproteins. CDG type 1 diseases result in a wide variety of clinical features, such as defects in the nervous system development, psychomotor retardation, dysmorphic features, hypotonia, coagulation disorders, and immunodeficiency. Compared to other CDGs, ALG1-CDG has a very severe phenotype, which can result in an early death (Schwarz et al. 2004, Kranz et al. 2004, Dupre et al. 2010).
Evidence (PubMed): 20679665, 14973778, 14973782

Parent pathway: Diseases associated with N-glycosylation of proteins

Steps:

(1) Defective ALG1 does not transfer the first Man to the N-glycan precursor
Failed reaction: it does not take place, and no products form. Normal inputs: GDP-Man [cytosol] + N,N'-DCDOLDP [cytoplasmic side of endoplasmic reticulum membrane]
Defective catalyst: ALG1 mutants [endoplasmic reticulum membrane], lacking its normal chitobiosyldiphosphodolichol beta-mannosyltransferase activity (EC 2.4.1.142)
Chitobiosyldiphosphodolichol beta-mannosyltransferase (ALG1) normally tranfers a mannose moiety to the lipid-linked oligosaccharide (LLO aka N-glycan precursor) which is required for subsequent N-glycosylation of proteins. Defects in ALG1 can cause congenital disorder of glycosylation 1k (ALG1-CDG, previously known as CDG1k; MIM:608540), a multisystem disorder characterised by under-glycosylated serum glycoproteins. CDG type 1 diseases result in a wide variety of clinical features, such as defects in the nervous system development, psychomotor retardation, dysmorphic features, hypotonia, coagulation disorders, and immunodeficiency. Compared to other CDGs, ALG1-CDG has a very severe phenotype, which can result in an early death. Mutations in ALG1 causing ALG1-CDG include S258L, G342P, S150R, M377V, G145D, C396* and R276W (Schwarz et al. 2004, Kranz et al. 2004, Grubenmann et al. 2004, Dupre et al. 2010).
Where:
  GDP-Man = GDP-alpha-D-mannose(2-)
  N,N'-DCDOLDP = diacetylchitobiosyldiphosphodolichol
  ALG1 mutants = any of ALG1 C396*, ALG1 E342P, ALG1 G145D, ALG1 M377V, ALG1 R276W, ALG1 S150R, ALG1 S258L
Evidence (PubMed): 20679665, 14709599, 14973778, 14973782

Participating genes (1): ALG1